Synaptic vesicle pathway
Homo sapiens pathway, WikiPathways WP2267
Classified as: neuron; synaptic vesicle cycle pathway

Pathway depicting synaptic transmission of neurotransmitters from the presynaptic nerve terminal to the synaptic cleft upon depolarization. Synaptotagmin mediated transport along the nerve cell cytoskeleton indicates the initial step of this process. Originally created by Joanna S. Fong and Nathan Salomonis in the Bruce Conklin laboratory 5/12/2000 for use in GenMAPP. Genes associated with neurotransmitter reuptake from the synaptic left were obtained from the Gene Ontology term GO:0001504. For additional information see Wikipedia.

Proteins on this pathway have targeted assays available via the CPTAC Assay Portal.

Steps of the pathway (the order is not curated; it follows the arrows of the diagram):
1. Neurotransmitter is linked to ATP1A2
2. Glutamate is linked to (SLC1A3, CLN8, SLC25A4)
3. Dopamine is linked to (SLC22A3, PARK7)
4. L-Glutamine is linked to SLC38A1
5. Serotonin is linked to SLC6A4
6. (SYN1, SYN2, SYN3) -> Synapsin P+
7. ATP -> ADP
8. STXBP1 -> (STX1B, STX2, STX1A, STX3)
9. nucleus -> nucleus (dashed line)
10. RAB3A is linked to RIMS1
11. Presynaptic membrane is linked to Fusion
12. Ca²⁺ -> Ca²⁺

Also drawn, without a connecting line: (SLC32A1, SLC17A8, SLC17A7, SLC17A6, SLC18A1, SLC18A2, SLC18A3); (UNC13C, UNC13B, UNC13A); SLC32A1; VAMP2; SYT1; NAPA; NSF; DNM1 [nucleus]; DNM2 [nucleus]; CACNA1A; DNM1L; DNM3; CACNA1B

Gene products (51): SYN1, RAB3A, SYN2, SYN3, SYT1, VAMP2, STX1B, STX2, STX1A, STX3, SNAP25, RIMS1, STXBP1, UNC13C, UNC13B, UNC13A, CPLX3, CPLX2, CPLX1, NAPA, NSF, CACNA1A, CACNA1B, SYP, DNM1, DNM1L, DNM2, DNM3, CLTA, CLTC, CLTCL1, AP2S1, AP2A1, AP2A2, AP2B1, AP2M1, SLC32A1, SLC17A8, SLC17A7, SLC17A6, SLC18A1, SLC18A2, SLC18A3, SLC22A3, SLC38A1, PARK7, SLC1A3, CLN8, SLC6A4, SLC25A4, ATP1A2

Small molecules: L-Glutamine, Dopamine, ATP, Ca²⁺, ADP, Serotonin, Glutamate

Diagram labels: Anterograde transport from the trans-Golgi network; Endocytosis; Neurotransmitter uptake; NSF attachment proteins; Vesicle release; Priming; Pore formation; Docking; Active zone T-SNARES; Synaptic cleft; (upon depolarization)